Chalcomycin biosynthetic gene cluster (DoBISCUIT) (part 2 of 2)

Organism: Streptomyces bikiniensis; strain NRRL 2737

- chmMI chmE (Chalc_00180, AY509120 20062-21273, +): putative hexose C-2'' O-methyltransferase. D-mycinose; 2.3 modification addition of sugar moiety; EC 2.1.1.-
  note: member of O-methyltransferase homology family, including TylD and MydI
  PMID 15561847: Chalcomycin biosynthesis gene cluster from Streptomyces bikiniensis: novel features of an unusual ketolide produced through expression of the chm polyketide synthase in Streptomyces fradiae. (Antimicrob Agents Chemother. , 2004) Curator's comment: Chalcomycin biosynthesis gene clusterに関する文献。 論文中ではchmMIでは無く、chmEとなっている。 chmE(403a.a.): 2-O-methyltransferase; D-mycinose pathway chmE 自体の機能実験は行われていないが、TylEとの相同性より2-O-methyltransferaseとして、同じく methyltransferaseとして機能すると推定しているchmFと共に、5-O-chalcosyl-20-O-(6-deoxyallosyl)-macrolactoneより5-O-chalcosyl-20-O-mycinosyl-macrolactoneを生じると提唱している。 Related Reference ACC Q83WF2 PmId PMID 19415708: Functional analysis of MycE and MycF, two O-methyltransferases involved in the biosynthesis of mycinamicin macrolide antibiotics. (Chembiochem. , 2009) Curator's comment: <Methyltransferase (mycE), Micromonospora griseorubida, BLAST 6; id=65%> mycinamicin生合成における2つのO-methyltransferase、MycE と MycFの機能を解析している。 mycE, mycFそれぞれの遺伝子をHis-tagを付けてE. coliで発現させて精製し、各々の機能を調べている。 各酵素はS-adenosyl-L-methionine (SAM)-dependent deoxysugar methyltransferaseであることが確認された。MycEの最適反応には、MycFよりも明白にMg(2+)が必要。 MycE → aglycone付着6-deoxyalloseのC2''-OHをmethylation = javose MycF → aglycone付着javoseのC3''-OHをmethylation = mycinose
- chmN (Chalc_00190, AY509120 21329-22585, +): putative glycosyltransferase. 6-deoxy-D-allose (D-mycinose); 2.3 modification addition of sugar moiety
  note: similar to TylN, MycD
  PMID 15561847: Chalcomycin biosynthesis gene cluster from Streptomyces bikiniensis: novel features of an unusual ketolide produced through expression of the chm polyketide synthase in Streptomyces fradiae. (Antimicrob Agents Chemother. , 2004) Curator's comment: Chalcomycin biosynthesis gene clusterに関する文献。 chmN(418a.a.): 6-deoxy-D-allosyltransferase chmN自体の機能実験は行われていないが、6-deoxy-D-alloseをmacrolactoneに結合させるのに必要であると記載されている。 Related Reference ACC Q331Q5 PmId PMID 20069384: Biosynthesis of dihydrochalcomycin: characterization of a deoxyallosyltransferase (gerGTI). (Mol Cells. , 2010) Curator's comment: 2nd(Q331Q5) 95%. 0.0 Streptomyces sp. KCTC 0041BP_gerTI 6-deoxy-D-allosyltransferase [PMID:20069384](2010)abstract おそらくgerTI = gerT1 = gerGTI 著者が同じなのに年代も前後して定まっていない。 gerGTIの破壊、その相補による産物測定。 gerGTIは、GerGTIIの後に働くdeoxyallosyltransferaseをコードすることが中間体から示されている。 ACC O70023 PmId PMID 9651492: Characterization and targeted disruption of a glycosyltransferase gene in the tylosin producer, Streptomyces fradiae. (Gene. , 1998) Curator's comment: 4th(O70023) 67%, 1e-154 Streptomyces fradiae_tylN Deoxyallosyl-transferase tylN破壊株において、demycinosyl-tylosinが生産された。一方、tylosin biosynthesisに関与する他のglycosyltransferase activitiesに影響は無かったため、tylNはdeoxyallosyl transferaseをコードしていると示している。
- chrB (Chalc_00200, AY509120 23495-22653, -): putative 23S rRNA methyltransferase. 4.4 resistance; EC 2.1.1.-
  note: member of predicted 23S-rRNA G748-methyltransferase family; similar to TlrB
  PMID 15561847: Chalcomycin biosynthesis gene cluster from Streptomyces bikiniensis: novel features of an unusual ketolide produced through expression of the chm polyketide synthase in Streptomyces fradiae. (Antimicrob Agents Chemother. , 2004) Curator's comment: Chalcomycin biosynthesis gene clusterに関する文献。 chrB(280a.a.): 23S-rRNA G748-methyltransferase chrB自体の機能実験は行われていないが、tlrBとの相同性により機能を推定している。 Related Reference ACC Q9S1M6 PmId PMID 10348045: Molecular analysis of tlrB, an antibiotic-resistance gene from tylosin-producing Streptomyces fradiae, and discovery of a novel resistance mechanism. (J Antibiot (Tokyo). , 1999) Curator's comment: BLAST 6; id=59% Streptomyces fradiae_rlmAII(tlrB) 23S rRNA (guanine(748)-N(1))-methyltransferase(EC 2.1.1.188) TlrB遺伝子をE. coliにおいてmalEとfusionさせて発現させ、S-adenosyl-methionine (SAM)存在下でmacrolidesを不活化することを確認し、tylosin耐性に関与していることを示唆している。
- chmGI (Chalc_00210, AY509120 23622-36947, +): polyketide synthase. 1.1 PKS
  note: modules 0-2 KSq/AT/ACP/KS/AT/KR/ACP/KS/AT/DH/KR/ACP
  modules and substrates: 0 malonyl-CoA; not conserved HAFHS,; conserved signature for methylmalonyl-CoA; 1 methylmalonyl-CoA; 2 malonyl-CoA; not conserved HAFHS,; conserved signature for methylmalonyl-CoA
  domain order (lower case is inactive): KSQ - AT - ACP - KS - AT - KR - ACP - KS - AT - DH - KR - ACP
  PMID 15561847: Chalcomycin biosynthesis gene cluster from Streptomyces bikiniensis: novel features of an unusual ketolide produced through expression of the chm polyketide synthase in Streptomyces fradiae. (Antimicrob Agents Chemother. , 2004) PMID 15489173: Production of hybrid 16-membered macrolides by expressing combinations of polyketide synthase genes in engineered Streptomyces fradiae hosts. (Chem Biol. , 2004) Curator's comment: [PMID:15561847](2004) Chalcomycin biosynthesis gene clusterに関する文献。 chmGI(4,441a.a.): PKS, module 0 to 2 tyl PKS genesを削除したS.fradiae K159-1でchm PKS genesを発現すると、5-O-mycaminosylchalcolactone産生。よって、これらgenesはchalcomycin PKSであり、同定したclusterはchalcomycin生合成clusterである。 -- [PMID:15489173](2004) hybrid PKS作成にchmGI, GIIが使用されている。
- chmGII (Chalc_00220, AY509120 37041-42965, +): polyketide synthase. 1.1 PKS
  note: module 3 KS/AT/DH/KR/ACP
  modules and substrates: 3 malonyl-CoA
  domain order (lower case is inactive): KS - AT - DH - KR - ACP
  PMID 15561847: Chalcomycin biosynthesis gene cluster from Streptomyces bikiniensis: novel features of an unusual ketolide produced through expression of the chm polyketide synthase in Streptomyces fradiae. (Antimicrob Agents Chemother. , 2004) PMID 15489173: Production of hybrid 16-membered macrolides by expressing combinations of polyketide synthase genes in engineered Streptomyces fradiae hosts. (Chem Biol. , 2004) Curator's comment: [PMID:15561847](2004) Chalcomycin biosynthesis gene clusterに関する文献。 chmGII(1,974a.a.): PKS, module 3 tyl PKS genesを削除したS.fradiae K159-1でchm PKS genesを発現すると、5-O-mycaminosylchalcolactone産生。よって、これらgenesはchalcomycin PKSであり、同定したclusterはchalcomycin生合成をする。 -- [PMID:15489173](2004) hybrid PKS作成にchmGI, GIIが使用されている。
- chmGIII (Chalc_00230, AY509120 43022-54388, +): polyketide synthase. 1.1 PKS
  note: modules 4-5 KS/AT/KR/ACP/KS/AT/DH/ER/KR/ACP
  modules and substrates: 4 methylmalonyl-CoA; 5 methylmalonyl-CoA
  domain order (lower case is inactive): KS - AT - kr - ACP - KS - AT - DH - ER - KR - ACP
  PMID 15561847: Chalcomycin biosynthesis gene cluster from Streptomyces bikiniensis: novel features of an unusual ketolide produced through expression of the chm polyketide synthase in Streptomyces fradiae. (Antimicrob Agents Chemother. , 2004) Curator's comment: Chalcomycin biosynthesis gene clusterに関する文献。 chmGIII(3,788a.a.): PKS, modules 4 and 5 tyl PKS genesを削除したS.fradiae K159-1でchm PKS genesを発現すると、5-O-mycaminosylchalcolactone産生。よって、これらgenesはchalcomycin PKSであり、同定したclusterはchalcomycin生合成をする。
- chmGIV (Chalc_00240, AY509120 54439-59277, +): polyketide synthase. 1.1 PKS
  note: module 6 KS/AT/KR/ACP
  modules and substrates: 6 methylmalonyl-CoA
  domain order (lower case is inactive): KS - AT - KR - ACP
  PMID 15561847: Chalcomycin biosynthesis gene cluster from Streptomyces bikiniensis: novel features of an unusual ketolide produced through expression of the chm polyketide synthase in Streptomyces fradiae. (Antimicrob Agents Chemother. , 2004) Curator's comment: Chalcomycin biosynthesis gene clusterに関する文献。 chmGIV(1,612a.a.): PKS, module 6 tyl PKS genesを削除したS.fradiae K159-1でchm PKS genesを発現すると、5-O-mycaminosylchalcolactone産生。よって、これらgenesはchalcomycin PKSであり、同定したclusterはchalcomycin生合成をする。
- chmGV (Chalc_00250, AY509120 59387-63439, +): polyketide synthase. 1.1 PKS
  note: module 7 and terminal thioesterase
  modules and substrates: 7 malonyl-CoA
  domain order (lower case is inactive): KS - AT - ACP - TE
  PMID 15561847: Chalcomycin biosynthesis gene cluster from Streptomyces bikiniensis: novel features of an unusual ketolide produced through expression of the chm polyketide synthase in Streptomyces fradiae. (Antimicrob Agents Chemother. , 2004) Curator's comment: Chalcomycin biosynthesis gene clusterに関する文献。 chmGV(1,350a.a.): PKS, module 7 and thioesterase tyl PKS genesを削除したS.fradiae K159-1でchm PKS genesを発現すると、5-O-mycaminosylchalcolactone産生。よって、これらgenesはchalcomycin PKSであり、同定したclusterはchalcomycin生合成をする。
- chmCII (Chalc_00260, AY509120 63522-64760, +): putative glycosyltransferase helper protein. D-chalcose; 2.3 modification addition of sugar moiety
  note: similar to EryCII, TylMIII; putative D-chalcose pathway component
  PMID 15561847: Chalcomycin biosynthesis gene cluster from Streptomyces bikiniensis: novel features of an unusual ketolide produced through expression of the chm polyketide synthase in Streptomyces fradiae. (Antimicrob Agents Chemother. , 2004) Curator's comment: Chalcomycin biosynthesis gene clusterに関する文献。 chmCII(412a.a.): NDP-hexose 3,4-isomerase; D-chalcose pathway ChmCII自体の機能実験は行われていないが、EryCIIのホモログであることより、chalcose biosynthesisにおけるisomerizationに類似した機能を持つと予測している。 Related Reference ACC Q54823 NITE Adria_00350 PmId PMID 7592454: Cloning and characterization of the Streptomyces peucetius dnrQS genes encoding a daunosamine biosynthesis enzyme and a glycosyl transferase involved in daunorubicin biosynthesis. (J Bacteriol. , 1995) PMID 17049185: Functional analysis of desVIII homologues involved in glycosylation of macrolide antibiotics by interspecies complementation. (Gene. , 2007) Curator's comment: BLAST id34% Streptomyces peucetius_dnrQ [DoBISCUIT]putative glycosyltransferase helper protein -- [PMID: 7592454](1995) dnrQSの機能を調べた文献。 dnrQ挿入変異株を作成し、変異株がe-rhodomycinoneを産生するが、daunorubicin (DNR)を産生できないことを示し、DNR生合成に必須の遺伝子であるとしている。 -- [PMID: 17049185](2007) glycosyltransferase補助タンパクをコードするStreptomyces venezuelae ATCC 15439のdesVIII. desVIIIは、Streptomyces venezuelae ATCC 15439のmacrolide系物質生合成において、glycosyltransferaseをエンコードするdesVIIによってTDP-d-desosamine が転移されるのを補助する補助タンパク質として機能する。このdesVIIIを不活化したmutantをdnrQで相補すると、desVIIIによる自己相補の26%まで回復する。 よってdnrQには類似機能が示唆されることを示している。 ACC Q9ZGH8 NITE Pikro_000
- chmCIII (Chalc_00270, AY509120 64804-66081, +): putative glycosyltransferase. D-chalcose; 2.3 modification addition of sugar moiety
  note: similar to EryCIII, TylMII and DesVII
  PMID 15561847: Chalcomycin biosynthesis gene cluster from Streptomyces bikiniensis: novel features of an unusual ketolide produced through expression of the chm polyketide synthase in Streptomyces fradiae. (Antimicrob Agents Chemother. , 2004) Curator's comment: Chalcomycin biosynthesis gene clusterに関する文献。 chmCIII(425a.a.): chalcosyltransferase chmCIII自体の機能実験は行われていないが、chalcoseをaglycone moietyに付けるglycosyltransferaseであることが提唱されている。 Related Reference ACC Q331Q0 PmId PMID 18612242: Characterization of a chalcosyltransferase (gerGTII) in dihydrochalcomycin biosynthesis. (Mol Cells. , 2008) Curator's comment: BLAST id94% Streptomyces sp. KCTC 0041BP_gerTII Chalcosyltransferase [PMID:18612242](2008)abstract おそらくgerTII = gerGTII 著者が同じなのに年代も前後して定まっていない。 gerGTIIの破壊、その相補による産物測定。 gerGTII破壊でdihydrochalcomycin非産生、20-O-mycinosyl-dihydrochalconolideを蓄積。 gerGTIIの補完でdihydrochalcomycin産生回復。 ACC Q9ZGH7 NITE Pikro_00090 PmId PMID 15161264: Characterization of the glycosyltransferase activity of desVII: analysis of and implications for the biosynthesis of macrolide antibiotics. (J Am Chem Soc. , 2004) PMID 20695498: Characterization of glycosyltransferase DesVII and its auxiliary partner protein DesVIII in the methymycin/picromycin biosynthetic pathway. (Biochemistry. , 2010) PMID 15358425: New olivosyl derivatives of methymycin/pikromycin from an engineered strain of Streptomyces venezuelae. (FEMS Microbiol Lett. , 2004) PMID 23770075: Combinatorial biosynthesis and antibacterial evaluation of gly
- chmU (Chalc_00280, AY509120 66194-66940, +): putative oxidoreductase. 3.3 modification reduction
  note: similar to putative 3-oxoacyl-acyl carrier protein reductase family; similar to SimJ2, NovJ, and Pseudomonas putida PP2783
  PMID 15561847: Chalcomycin biosynthesis gene cluster from Streptomyces bikiniensis: novel features of an unusual ketolide produced through expression of the chm polyketide synthase in Streptomyces fradiae. (Antimicrob Agents Chemother. , 2004) Curator's comment: Chalcomycin biosynthesis gene clusterに関する文献。 chmU(248a.a.): 3-ketoreductase chmU自体の機能実験は行われていないが、chalcomycinのmacrolactoneコンポーネントに2,3-double bondを導入する役割をしていると予測されている。同時に必要とされる2,3-dehydratase候補をコードする遺伝子はchm cluster内に見られない。 Related Reference ACC P51831 PmId PMID 8759840: Bacillus subtilis acyl carrier protein is encoded in a cluster of lipid biosynthesis genes. (J Bacteriol. , 1996) Curator's comment: Blast 81st, id41%, 5e-49 B.subtilis_fabG 3-oxoacyl-[acyl-carrier-protein] reductase FabG(EC 1.1.1.100) E. coli_fabD mutantを利用して、B.subtilisのfatty acid biosynthetic gene(plsX, fabD, fabG, acpP)をクローニング。
- ORF4 (Chalc_00290, AY509120 68471-67323, -): hypothetical protein. 5.4 hypothetical protein
  note: similar to Streptomyces coelicolor SC0513
  PMID 15561847: Chalcomycin biosynthesis gene cluster from Streptomyces bikiniensis: novel features of an unusual ketolide produced through expression of the chm polyketide synthase in Streptomyces fradiae. (Antimicrob Agents Chemother. , 2004) Curator's comment: Chalcomycin biosynthesis gene clusterに関する文献。 ORF4(382a.a.): permease ORF4自体の機能実験は無し。
- ORF5 (Chalc_00300, AY509120 70196-68733, -): hypothetical protein. 5.4 hypothetical protein
  note: similar to Streptomyces coelicolor SC2255, SC3592, and SC7017, Streptomyces avermitilis SAV5946
  PMID 15561847: Chalcomycin biosynthesis gene cluster from Streptomyces bikiniensis: novel features of an unusual ketolide produced through expression of the chm polyketide synthase in Streptomyces fradiae. (Antimicrob Agents Chemother. , 2004) Curator's comment: Chalcomycin biosynthesis gene clusterに関する文献。 ORF5(487a.a.): membrane protein ORF5自体の機能実験は無し。
- ORF6 (Chalc_00310, AY509120 71146-70193, -): putative S11 family peptidase. 5.1 general function
  note: similar to Streptomyces coelicolor SC4439, and Streptomyces avermitilis SAV3781
  PMID 15561847: Chalcomycin biosynthesis gene cluster from Streptomyces bikiniensis: novel features of an unusual ketolide produced through expression of the chm polyketide synthase in Streptomyces fradiae. (Antimicrob Agents Chemother. , 2004) Curator's comment: Chalcomycin biosynthesis gene clusterに関する文献。 ORF6(231a.a.): D-alanyl-D-alanine carboxypeptidase ORF6自体の機能実験は無し。 Related Reference ACC P33013 PmId PMID 8955390: dacD, an Escherichia coli gene encoding a novel penicillin-binding protein (PBP6b) with DD-carboxypeptidase activity. (J Bacteriol. , 1996) Curator's comment: 126th(P33013) 34%, 7e-15 E.coli_dacD(phsE, yeeC) D-alanyl-D-alanine carboxypeptidase dacD(EC 3.4.16.4) クローニングして、酵素を精製、酵素活性、penicillin bindingも確かめている。
- ORF7 (Chalc_00320, AY509120 72542-71382, -): putative two-component system histidine kinase. 5.1 general function
  note: similar to Streptomyces coelicolor SC5304, SC3359 and Streptomyces avermitilis SAV2950 and SAV4703
  PMID 15561847: Chalcomycin biosynthesis gene cluster from Streptomyces bikiniensis: novel features of an unusual ketolide produced through expression of the chm polyketide synthase in Streptomyces fradiae. (Antimicrob Agents Chemother. , 2004) Curator's comment: Chalcomycin biosynthesis gene clusterに関する文献。 ORF7(386a.a.): Sensory histidine kinase Related Reference ACC Q9ZEP3 PmId PMID 10411727: A putative two-component signal transduction system regulates sigmaE, a sigma factor required for normal cell wall integrity in Streptomyces coelicolor A3(2). (Mol Microbiol. , 1999) Curator's comment: 20th(Q9ZEP3) 54%, 8e-59 Streptomyces coelicolor_cseC Sensor protein CseC(EC 2.7.13.3) cseB null mutant作成あり。 CseB/CseC two-component systemはcell envelopeからのシグナルに応答してsigE promoterの活性を調節する。 Family/Domain FD IPR005467, IPR003661 Curator's comment: [IPR005467] Signal transduction histidine kinase, core (Domain) [IPR003661] Signal transduction histidine kinase, subgroup 1, dimerisation/phosphoacceptor domain (Domain)
- ORF8 (Chalc_00330, AY509120 73324-72638, -): putative two-component system response regulator. 5.1 general function
  note: similar to Streptomyces coelicolor SC3358, and Streptomyces avermitilis SAV4704
  PMID 15561847: Chalcomycin biosynthesis gene cluster from Streptomyces bikiniensis: novel features of an unusual ketolide produced through expression of the chm polyketide synthase in Streptomyces fradiae. (Antimicrob Agents Chemother. , 2004) Curator's comment: Chalcomycin biosynthesis gene clusterに関する文献。 ORF8(228a.a.): Response regulator Related Reference ACC Q9ZEP4 PmId PMID 10411727: A putative two-component signal transduction system regulates sigmaE, a sigma factor required for normal cell wall integrity in Streptomyces coelicolor A3(2). (Mol Microbiol. , 1999) Curator's comment: 12th(Q9ZEP4) 60%, 3e-68 Streptomyces coelicolor_cseB Transcriptional regulatory protein CseB cseB null mutant作成あり。 CseB/CseC two-component systemはcell envelopeからのシグナルに応答してsigE promoterの活性を調節する。 Family/Domain FD IPR001789, IPR001867 Curator's comment: [IPR001789] Signal transduction response regulator, receiver domain (Domain) [IPR001867] Signal transduction response regulator, C-terminal (Domain)
- ORF9 (Chalc_00340, AY509120 75081-73651, -): putative xanthine permease. 5.1 general function
  note: similar to SC6214, SC6212 from Streptomyces coelicolor; SAV2016, SAV1508, Streptomyces avermitilis, xanthine/uracil permease homology family member
  PMID 15561847: Chalcomycin biosynthesis gene cluster from Streptomyces bikiniensis: novel features of an unusual ketolide produced through expression of the chm polyketide synthase in Streptomyces fradiae. (Antimicrob Agents Chemother. , 2004) Curator's comment: Chalcomycin biosynthesis gene clusterに関する文献。 ORF9(476a.a.): Permease Related Reference ACC P42086 PmId PMID 9098051: Xanthine metabolism in Bacillus subtilis: characterization of the xpt-pbuX operon and evidence for purine- and nitrogen-controlled expression of genes involved in xanthine salvage and catabolism. (J Bacteriol. , 1997) Curator's comment: 395th(P42086) 41%, 7e-84 B.subtilis_pbuX Xanthine permease Bacillus subtilisのXanthine metabolismについて。 Uptake rate of [14C]xanthineも見ている。pbuXの欠損株では取り込みが起こらなくなる。
- ORF10 (Chalc_00350, AY509120 76117-75401, -): hypothetical protein. 5.4 hypothetical protein
  note: similar to Streptomyces coelicolor SC5427, Streptomyces avermitilis SAV2821
  PMID 15561847: Chalcomycin biosynthesis gene cluster from Streptomyces bikiniensis: novel features of an unusual ketolide produced through expression of the chm polyketide synthase in Streptomyces fradiae. (Antimicrob Agents Chemother. , 2004) Curator's comment: Chalcomycin biosynthesis gene clusterに関する文献。 ORF10: Hypothetical protein
- ORF11 (Chalc_00360, AY509120 76537-78375, +): putative xanthine permease. 5.1 general function
  note: similar to Streptomyces coelicolor SC6214 and SC6212, Streptomyces avermitilis SAV2016 and SAV1508 xanthine/uracil permease homology family member
  PMID 15561847: Chalcomycin biosynthesis gene cluster from Streptomyces bikiniensis: novel features of an unusual ketolide produced through expression of the chm polyketide synthase in Streptomyces fradiae. (Antimicrob Agents Chemother. , 2004) Curator's comment: Chalcomycin biosynthesis gene clusterに関する文献。 ORF11(612a.a.): Permease Related Reference ACC P42086 PmId PMID 9098051: Xanthine metabolism in Bacillus subtilis: characterization of the xpt-pbuX operon and evidence for purine- and nitrogen-controlled expression of genes involved in xanthine salvage and catabolism. (J Bacteriol. , 1997) Curator's comment: 279th(P42086) 38%, 3e-73 B.subtilis_pbuX Xanthine permease Bacillus subtilisのXanthine metabolismについて。 Uptake rate of [14C]xanthineも見ている。pbuXの欠損株では取り込みが起こらなくなる。
- ORF12 (Chalc_00370, AY509120 78521-79192, +): hypothetical protein. 5.4 hypothetical protein
  note: similar to S.coelicolor SCO7698
  PMID 15561847: Chalcomycin biosynthesis gene cluster from Streptomyces bikiniensis: novel features of an unusual ketolide produced through expression of the chm polyketide synthase in Streptomyces fradiae. (Antimicrob Agents Chemother. , 2004) Curator's comment: Chalcomycin biosynthesis gene clusterに関する文献。 ORF12(223a.a.): MerR family transcriptional regulator
- ORF13 (Chalc_00380, AY509120 79983-79228, -): putative type II thioesterase. 5.1 general function
  note: similar to RifR
  PMID 15561847: Chalcomycin biosynthesis gene cluster from Streptomyces bikiniensis: novel features of an unusual ketolide produced through expression of the chm polyketide synthase in Streptomyces fradiae. (Antimicrob Agents Chemother. , 2004) Curator's comment: Chalcomycin biosynthesis gene clusterに関する文献。 ORF13(251a.a.): Thioesterase (TEII family) ORF13よりもChmIのほうがtype II thioesterasesのfamilyにより似ているので、chalcomycin生合成においてはORF13ではなくChmIがtype II TEとして働くと提唱されている。 Related Reference ACC Q7BUF9 NITE Rifam_00540 PmId PMID 19103602: Structure and functional analysis of RifR, the type II thioesterase from the rifamycin biosynthetic pathway. (J Biol Chem. , 2009) Curator's comment: 8th(Q7BUF9) 45%, 1e-51 Amycolatopsis mediterranei_rifR [Rifam_00540]type II thioesterase RifRは、acyl-CoAsよりacyl carrier domainのphosphopantetheinyl armからのacyl unitsを加水分解する(Steady-state kinetics)。 helical lidの運動が、RifR active siteへの基質のアクセスを調節する(立体構造解析)。 RifRはCoA基質よりACP基質への反応を好む。これはtype II thioesteraseがcarrier domainsから異常unitsを除くようなhousekeeping functionsをすると考えられていることに一致する。
- Chalc_00390 (Chalc_00390, AY509120 81439-80489, -): ORF14
- Chalc_00400 (Chalc_00400, AY509120 81806-82528, +): ORF15

PKS Type: TypeI modular
Starter Unit: malonyl-CoA
Chain Length: 8
Sugar Unit: chalcose, mycinose
Classification: Macrolide
Activity: Antibacterial
Composition: C35H56O14, Chalcomycin

References
Production of hybrid 16-membered macrolides by expressing combinations of polyketide synthase genes in engineered Streptomyces fradiae hosts. Reeves CD, Ward SL, Revill WP, Suzuki H, Marcus M, Petrakovsky OV, Marquez S, Fu H, Dong SD, Katz L. Chem Biol. 11 (2004) 1465-72, PMID 15489173
Chalcomycin biosynthesis gene cluster from Streptomyces bikiniensis: novel features of an unusual ketolide produced through expression of the chm polyketide synthase in Streptomyces fradiae. Ward SL, Hu Z, Schirmer A, Reid R, Revill WP, Reeves CD, Petrakovsky OV, Dong SD, Katz L. Antimicrob Agents Chemother. 48 (2004) 4703-12, PMID 15561847
Structural and functional studies on a 3'-epimerase involved in the biosynthesis of dTDP-6-deoxy-D-allose. Kubiak RL, Phillips RK, Zmudka MW, Ahn MR, Maka EM, Pyeatt GL, Roggensack SJ, Holden HM. Biochemistry. 51 (2012) 9375-83, PMID 23116432